Reaction: Na+ + Cl- + 4-Aminobutanoate <-> Na+ + Cl- + 4-Aminobutanoate (SABIO-RK)

Homo sapiens: enzyme, SLC6A13 (Q9NSD5). Source: Cloning and characterization of a functional human gamma-aminobutyric acid (GABA) transporter, human GAT-2 (PMID 17502375).
  Cl- + 4-Aminobutanoate + Na+ => 4-Aminobutanoate + Na+ + Cl-; rate law Michaelis-Menten; recombinant; pH 7.4, 22 °C; concentration(4-Aminobutanoate) 0 to 0.0001 M, concentration(Cl-) 0.106 M, concentration(Na+) 0.1 M, Km(4-Aminobutanoate) 3.7e-06 ± 7e-07 M
  4-Aminobutanoate + Cl- + Na+ => 4-Aminobutanoate + Na+ + Cl-; rate law Michaelis-Menten; recombinant; pH 7.4, 37 °C; Km(4-Aminobutanoate) 8.24e-06 ± 3.8e-07 M, concentration(4-Aminobutanoate) 0 to 0.001 M
  Cl- + 4-Aminobutanoate + Na+ => Cl- + 4-Aminobutanoate + Na+; rate law Michaelis-Menten; recombinant; pH 7.4, 22 °C; concentration(4-Aminobutanoate) 0.0001 M, Km(Na+) 0.0256 ± 0.0041 M
  Cl- + Na+ + 4-Aminobutanoate => Na+ + 4-Aminobutanoate + Cl-; rate law Michaelis-Menten; recombinant; pH 7.4, 22 °C; Km(Na+) 0.0933 ± 0.0111 M, concentration(4-Aminobutanoate) 0.0001 M
  4-Aminobutanoate + Na+ + Cl- => 4-Aminobutanoate + Cl- + Na+; recombinant; pH 7.4, 37 °C; Km(4-Aminobutanoate) 1.83e-05 M
  Na+ + 4-Aminobutanoate + Cl- => Cl- + 4-Aminobutanoate + Na+
  Cl- + 4-Aminobutanoate + Na+ => Na+ + 4-Aminobutanoate + Cl-; inhibited by 2,3-Diaminopropanoate
  Na+ + Cl- + 4-Aminobutanoate => Na+ + 4-Aminobutanoate + Cl-; inhibited by beta-Alanine
  Na+ + 4-Aminobutanoate + Cl- => Na+ + Cl- + 4-Aminobutanoate; inhibited by (S)-SNAP-5114
  Cl- + Na+ + 4-Aminobutanoate => Na+ + 4-Aminobutanoate + Cl-; inhibited by EF1502
  Cl- + Na+ + 4-Aminobutanoate => 4-Aminobutanoate + Cl- + Na+; inhibited by Nipecotic acid
  Cl- + Na+ + 4-Aminobutanoate => Na+ + 4-Aminobutanoate + Cl-; inhibited by L-2,4-Diaminobutanoate
  Cl- + Na+ + 4-Aminobutanoate => 4-Aminobutanoate + Na+ + Cl-; inhibited by Quinidine
  Cl- + 4-Aminobutanoate + Na+ => Cl- + 4-Aminobutanoate + Na+; inhibited by Guvacine
  Cl- + 4-Aminobutanoate + Na+ => 4-Aminobutanoate + Na+ + Cl-; inhibited by NNC-711
  Na+ + 4-Aminobutanoate + Cl- => Na+ + Cl- + 4-Aminobutanoate; inhibited by 4,5,6,7-Tetrahydroisoxazolo(5,4-c)pyridin-3-ol